Go 6976
Rattus norvegicus, Comparative Toxicogenomics Database, MeSH C081021

Go 6976 results in decreased activity of protein:
- Atp2a2 (PMID 17003265)

Go 6976 results in increased expression of mRNA:
- Htr2a (PMID 22791651)

Interactions in context:
- Go 6976 inhibits the reaction [estradiol-17 beta-glucuronide affects the localization of ABCB11 protein] (PMID 18972403, 20815017)
- Go 6976 inhibits the reaction [2,4,6-tribromophenol results in decreased activity of ABCB1A protein] (PMID 31368499)
- Go 6976 inhibits the reaction [estradiol-17 beta-glucuronide affects the localization of ABCC2 protein] (PMID 18972403, 20815017, 29052767)
- Go 6976 inhibits the reaction [tert-Butylhydroperoxide affects the localization of ABCC2 protein] (PMID 34303734)
- Go 6976 inhibits the reaction [Ethanol results in increased cleavage of and results in increased activity of CASP3 protein] (PMID 22497828)
- Go 6976 inhibits the reaction [4-cresol affects the localization of CDH2 protein] (PMID 23466501)
- Go 6976 inhibits the reaction [4-cresol inhibits the reaction [CTNND1 protein binds to CDH2 protein]] (PMID 23466501)
- Go 6976 inhibits the reaction [4-cresol affects the localization of and results in decreased phosphorylation of CTNND1 protein] (PMID 23466501)
- Go 6976 inhibits the reaction [EGF protein binds to and results in increased localization of EGFR protein] (PMID 11134345)
- Go 6976 results in decreased phosphorylation of and results in decreased activity of JAK2 protein (PMID 15746188)
- Go 6976 inhibits the reaction [Tetradecanoylphorbol Acetate results in increased activity of MAPK1 protein] (PMID 12720544)
- Go 6976 inhibits the reaction [Tetradecanoylphorbol Acetate results in increased activity of MAPK3 protein] (PMID 12720544)
- Go 6976 inhibits the reaction [zinc chloride results in increased phosphorylation of MAPK3 protein] (PMID 21575692)
- Go 6976 inhibits the reaction [Ethanol affects the localization of NCF1 protein] (PMID 22497828)
- Go 6976 inhibits the reaction [NGF protein results in increased expression of SERPINE1 mRNA] (PMID 23825664)
- Go 6976 inhibits the reaction [NGF protein results in increased expression of SERPINE1 protein] (PMID 23825664)
- Go 6976 promotes the reaction [P2RY2 protein results in increased uptake of Calcium] (PMID 17003265)
- Go 6976 inhibits the reaction [Hydrogen Peroxide results in increased phosphorylation of and results in increased activity of PLD1 protein] (PMID 15150437)
- Go 6976 inhibits the reaction [estradiol-17 beta-glucuronide affects the localization of PRKCA protein] (PMID 18972403)
- Go 6976 inhibits the reaction [epigallocatechin gallate results in increased expression of PTGS2 protein] (PMID 15210717)
- Go 6976 inhibits the reaction [zinc chloride results in increased phosphorylation of RAF1 protein] (PMID 21575692)
- Go 6976 inhibits the reaction [SCT results in increased susceptibility to Ursodeoxycholic Acid] (PMID 22194894)
- Go 6976 inhibits the reaction [SCT results in increased susceptibility to Ursodeoxycholic Acid analog] (PMID 22194894)
- Go 6976 inhibits the reaction [Ursodeoxycholic Acid analog results in increased activity of SCT] (PMID 22194894)
- Go 6976 inhibits the reaction [Tetradecanoylphorbol Acetate results in increased phosphorylation of SHC1 protein alternative form] (PMID 19168439)
- Go 6976 results in decreased phosphorylation of and results in decreased activity of STAT5A protein (PMID 15746188)
- Go 6976 inhibits the reaction [GR 73632 promotes the reaction [Capsaicin results in increased secretion of TAC1 protein]] (PMID 18809416)
- Go 6976 inhibits the reaction [tert-Butylhydroperoxide affects the localization of TJP1 protein] (PMID 16716901)
- Go 6976 inhibits the reaction [GR 73632 results in increased phosphorylation of TRPV1 protein] (PMID 18809416)

Effects on cell and tissue processes:
- Go 6976 inhibits the reaction [Acrylamide results in decreased cellular metabolic process], in PC12 Cells (PMID 33545342)
- Go 6976 inhibits the reaction [glycidamide results in decreased cellular metabolic process], in PC12 Cells (PMID 33545342)
- Go 6976 inhibits the reaction [[tert-Butylhydroperoxide affects efflux transmembrane transporter activity] which results in decreased secretion of S-(2,4-dinitrophenyl)glutathione], in Jejunum (PMID 34303734)
- Go 6976 inhibits the reaction [estradiol-17 beta-glucuronide results in increased endocytosis], in Jejunum (PMID 29052767)
- Go 6976 inhibits the reaction [[estradiol-17 beta-glucuronide results in increased endocytosis] which affects the localization of ABCC2 protein], in Jejunum (PMID 29052767)
- Go 6976 inhibits the reaction [estradiol-17 beta-glucuronide affects protein localization], in Jejunum (PMID 29052767)
- Go 6976 inhibits the reaction [[estradiol-17 beta-glucuronide affects protein localization] which affects the localization of ABCC2 protein], in Jejunum (PMID 29052767)
